Linoleic Acid
Daphnia magna, Comparative Toxicogenomics Database, MeSH D019787

Linoleic Acid affects the expression of mRNA:
- MAG (PMID 28542405)

Linoleic Acid results in decreased expression of mRNA:
- NPC1B (PMID 28542405)

Effects on cell and tissue processes:
- Linoleic Acid results in decreased multicellular organism reproduction (PMID 28542405)
- Linoleic Acid affects phosphatidylcholine metabolic process, in Tissues (PMID 28542405)
- [Linoleic Acid affects phosphatidylcholine metabolic process] which results in decreased abundance of Phosphatidylcholines, in Tissues (PMID 28542405)
